Toxins, Biological
organism not stated, Comparative Toxicogenomics Database, MeSH D014118

Effects on cell and tissue processes:
- Toxins, Biological inhibits the reaction [Lipopolysaccharides results in increased lymphocyte migration], in Lymphocytes (PMID 28477960)
- Toxins, Biological analog results in decreased translation (PMID 25010655)
